MNXR164751: very-long-chain 3-oxoacyl-CoA reductase

Reaction: 3-oxo-dotriacontanoyl-CoA + H(+) + NADPH = NADP(+) + (3R)-3-hydroxydotriacontanoyl-CoA
Mass and charge balanced.
Compounds:
- 3-oxo-dotriacontanoyl-CoA (MNXM146936; chebi:83795), C53H92N7O18P3S, charge -4, SMILES CCCCCCCCCCCCCCCCCCCCCCCCCCCCCC(=O)CC(=O)SCCNC(=O)CCNC(=O)[C@H](O)C(C)(C)COP(=O)([O-])OP(=O)([O-])OC[C@H]1O[C@@H](N2C=NC3=C2N=CN=C3N)[C@H](O)[C@@H]1OP(=O)([O-])[O-]
- H(+) (MNXM1; mnx:PROTON), H, charge 1, SMILES [H+]
- NADPH (MNXM738702; chebi:57783), C21H26N7O17P3, charge -4, SMILES NC(=O)C1=CN([C@@H]2O[C@H](COP(=O)([O-])OP(=O)([O-])OC[C@H]3O[C@@H](N4C=NC5=C4N=CN=C5N)[C@H](OP(=O)([O-])[O-])[C@@H]3O)[C@@H](O)[C@H]2O)C=CC1
- NADP(+) (MNXM5; chebi:58349), C21H25N7O17P3, charge -3, SMILES NC(=O)C1=CC=C[N+]([C@@H]2O[C@H](COP(=O)([O-])OP(=O)([O-])OC[C@H]3O[C@@H](N4C=NC5=C4N=CN=C5N)[C@H](OP(=O)([O-])[O-])[C@@H]3O)[C@@H](O)[C@H]2O)=C1
- (3R)-3-hydroxydotriacontanoyl-CoA (MNXM819337; metacycM:CPD-22013), C53H94N7O18P3S, charge -4, SMILES CCCCCCCCCCCCCCCCCCCCCCCCCCCCC[C@@H](O)CC(=O)SCCNC(=O)CCNC(=O)[C@H](O)C(C)(C)COP(=O)([O-])OP(=O)([O-])OC[C@H]1O[C@@H](N2C=NC3=C2N=CN=C3N)[C@H](O)[C@@H]1OP(=O)([O-])[O-]
EC numbers: 1.1.1.330 (very-long-chain 3-oxoacyl-CoA reductase)

The same reaction in each source database:
- MetaCyc RXN-20341: (3R)-3-hydroxydotriacontanoyl-CoA + NADP+ <= 3-oxodotriacontanoyl-CoA + NADPH + H+
